Category: DNA-Binding: sequence-specific;TF Gene
Organism: Homo sapiens
Source: Lambert2018, tfcat annot

Members (3):
1. MLXIPL, NFE2L2, NFYC